EC 2.3.1.196, benzyl alcohol O-benzoyltransferase (SABIO-RK enzyme)
Other names: benzoyl-CoA:benzyl alcohol O-benzoyltransferase; benzoyl-CoA:benzyl alcohol benzoyltransferase; benzoyl-CoA:benzyl alcohol/phenylethanol benzoyltransferase; benzoyl-coenzyme A:benzyl alcohol benzoyltransferase; benzoyl-coenzyme A:phenylethanol benzoyltransferase
Class: Transferases > Acyltransferases > Acyltransferases

Reactions measured:
- Benzoyl-CoA + Benzyl alcohol <-> Coenzyme A + Benzyl benzoate
- Benzoyl-CoA + Cinnamyl alcohol <-> Coenzyme A + Cinnamyl benzoate
- Cinnamoyl-CoA + Benzyl alcohol <-> Coenzyme A + Benzyl cinnamate